Acetyl-CoA biosynthesis in Francisella tularensis subsp. holarctica (strain OSU18)

Class: Metabolic intermediate biosynthesis

Sub-pathway: acetyl-CoA from acetate
Step 1 of 2: Acetate kinase, gene ackA (FTH_0015), UniProt Q0BPA5, EC 2.7.2.1
  acetate + ATP = acetyl phosphate + ADP [RHEA:11352]
  Cofactors: Mg(2+), Mn(2+)
  Location: Cytoplasm
  Function: Catalyzes the formation of acetyl phosphate from acetate and ATP. Can also catalyze the reverse reaction.
  Evidence for the pathway: by sequence model
